A KEGG ortholog group

Pathways:
AMPK signaling pathway (map04152)
Oxytocin signaling pathway (map04921)

Diseases:
Spinocerebellar ataxia (SCA) (H00063)

Functional classification:
KEGG Orthology (KO) > Brite Hierarchies > Protein families: genetic information processing > Translation factors
KEGG Orthology (KO) > Brite Hierarchies > Protein families: signaling and cellular processes > Exosome
Translation factors > Eukaryotic type > Elongation factors
Exosome > Exosomal proteins > Proteins found in most exosomes

Name of this ortholog: elongation factor 2
KEGG ortholog K03234
Symbol: EEF2

Genes in model organisms:
Homo sapiens (human): EEF2
Mus musculus (house mouse): Eef2
Drosophila melanogaster (fruit fly): eEF2
Caenorhabditis elegans (nematode): eef-2
Saccharomyces cerevisiae (budding yeast): EFT2, EFT1
Arabidopsis thaliana (thale cress): LOS1, AT3G12915, FH3, NRPD4, AT4G16150, AT4G17100, AT4G35335
Rattus norvegicus (rat): Eef2
Danio rerio (zebrafish): eef2b, eef2l2, eef2a.2, eef2a.1
Schizosaccharomyces pombe (fission yeast): eft202, eft201
Oryza sativa japonica (Japanese rice): 107278139, 4324669, 4326544, 4329493, 4334959

Cross-references:
GO: 0003746

References:
Spahn CM et al. Domain movements of elongation factor eEF2 and the eukaryotic 80S ribosome facilitate tRNA translocation. EMBO J 23:1008-19 (2004) doi:10.1038/sj.emboj.7600102
